18-Hydroxyoleate
KEGG compound C19616
Also called: 18-Hydroxyoleic acid; (9Z)-18-Hydroxyoctadec-9-enoic acid

Properties:
Formula: C18H34O3
Exact mass: 298.2508
Mol weight: 298.46

Reactions:
(9Z)-Octadecenoic acid + [Reduced NADPH---hemoprotein reductase] + Oxygen <=> 18-Hydroxyoleate + [Oxidized NADPH---hemoprotein reductase] + H2O (R09452, EC 1.14.14.80, 1.14.-.-)
18-Hydroxyoleate <=> 18-Oxooleate (R09455, EC 1.1.-.-)
18-Hydroxyoleate + Lipid hydroperoxide <=> 9,10-Epoxy-18-hydroxystearate + Alcohol (R09463, EC 1.11.2.3)

Pathways:
Cutin, suberine and wax biosynthesis (map00073)

Classification:
Lipids > FA  Fatty acyls > FA02 Octadecanoids > FA0200 Other Octadecanoids

Cross-references:
PubChem: 135626104
LIPIDMAPS: LMFA02000181
KNApSAcK: C00007439
